OptFlux repository model iRsp1095: Hydrogen metabolism
Organism: an organism that the file does not name
1 reaction.

1. hydrogenase (RXN0446)
   Oxidizedferredoxin + Hydrogen ⇌ 2 H + Reducedferredoxin  (cytosol)